Reaction: H2O + NADP+ + Formate + Estrone <-> H+ + NADPH + O2 + 19-Oxoandrost-4-ene-3,17-dione (SABIO-RK)